XBP1: pathway-derived functional interactions
Reactome functional interaction network. Organism: Homo sapiens.

- XBP1 is acted on by [expression control] ATF6, TAF1.